Drug: Atipamezole (USAN/INN)
KEGG drug D03002
Also called: Antisedan (TN)

[Properties]
  Formula: C14H16N2
  Exact mass: 212.1313
  Mol weight: 212.2902

[Efficacy]
  Antidepressant, alpha2-Adrenergic receptor antagonist

[Targets]
  ADRA2

[Interactions]
  Drug interaction

[Class]
  Cardiovascular agent
  DG01466  Adrenergic receptor antagonist
  DG01465  alpha-Adrenergic receptor antagonist
  DG01460  alpha2-Adrenergic receptor antagonist

[Classification]
  Drug groups > Cardiovascular agent > DG01466  Adrenergic receptor antagonist > DG01465  alpha-Adrenergic receptor antagonist > DG01460  alpha2-Adrenergic receptor antagonist
  Target-based classification of drugs > G Protein-coupled receptors > Rhodopsin family > Adrenaline > ADRA2

[Cross-references]
  CAS: 104054-27-5
  PubChem: 17397158
  ChEBI: 230832
  LigandBox: D03002
  NIKKAJI: J134.051D
